Reaction: 2 CMP + PA6 = 2 CMP-N-acetyl-beta-neuraminate + {[galactosyl-(1,4)-N-Acetyl-glucosaminyl-(1,2)-mannosyl-(1,3)-],[N-acetyl-glucosaminyl-(1,2)-mannosyl-(1,6)-]mannosyl-(1,4)-N-acetyl-glucosaminyl-(1,4)-[fucosyl-(1,6)]-N-acetyl-glucosaminyl}asparagine
Not balanced or not checked.
Compounds:
- CMP (MNXM1103302; chebi:60377), C9H12N3O8P, charge -2, SMILES NC1=NC(=O)N([C@@H]2O[C@H](COP(=O)([O-])[O-])[C@@H](O)[C@H]2O)C=C1
- PA6 (MNXM6369; biggM:s2l2fn2m2masn)
- CMP-N-acetyl-beta-neuraminate (MNXM1103953; chebi:57812), C20H29N4O16P, charge -2, SMILES CC(=O)N[C@H]1[C@H]([C@H](O)[C@H](O)CO)O[C@](OP(=O)([O-])OC[C@H]2O[C@@H](N3C=CC(N)=NC3=O)[C@H](O)[C@@H]2O)(C(=O)[O-])C[C@@H]1O
- {[galactosyl-(1,4)-N-Acetyl-glucosaminyl-(1,2)-mannosyl-(1,3)-],[N-acetyl-glucosaminyl-(1,2)-mannosyl-(1,6)-]mannosyl-(1,4)-N-acetyl-glucosaminyl-(1,4)-[fucosyl-(1,6)]-N-acetyl-glucosaminyl}asparagine (MNXM9246; biggM:l2fn2m2masn)

The same reaction in each source database:
- BiGG: 2 H+ + 2 CMP C9H12N3O8P + PA6 = 2 CMP-N-acetylneuraminate + {[galactosyl-(1,4)-N-Acetyl-glucosaminyl-(1,2)-mannosyl-(1,3)-],[N-acetyl-glucosaminyl-(1,2)-mannosyl-(1,6)-]mannosyl-(1,4)-N-acetyl-glucosaminyl-(1,4)-[fucosyl-(1,6)]-N-acetyl-glucosaminyl}asparagine

Names: Beta-galactoside alpha-2,6-sialyltransferase

Source identifiers: BiGG S26Tg
MetaNetX MNXR104148
